A glycan

## Properties
- Composition: (Glc)1 (*)2

## Reactions
- 1,3-alpha-D-Glucan(n) + UDP-D-glucose <=> 1,3-alpha-D-Glucan(n+1) + UDP (R06045, EC 2.4.1.183)

This glycan is 1,3-alpha-D-Glucan.
KEGG glycan G10492
Also called: 1,3-alpha-Glucan; (Glc)1 (*)2

## Comment
- Same as: C02616

## Cross-references
- GlyTouCan: G02177KX
